# HOXD9 (homeobox D9)

Organism: Homo sapiens
Source: OmniPath curated transcription factor targets

Targets, with the resources that list them (1):
- HOXD9 (homeobox D9): CollecTRI, DoRothEA, ExTRI, RegNetwork, TRED, TRRUST; PMID 7926763, 9324017
